Compound: Fluazinam
KEGG compound C18578

[Properties]
* Formula: C13H4Cl2F6N4O4
* Exact mass: 463.9514
* Mol weight: 465.09

[Classification]
* Pesticides > Pesticides > Fungicides > Pyridine fungicides

[Cross-references]
* CAS: 79622-59-6
* PubChem: 124489252
* ChEBI: 81843
